One subsystem of iCHOv1, a genome-scale metabolic model of Cricetulus griseus: 5 reactions and 4 genes.

- Coenzyme A + R Mevalonate + 2 Nicotinamide adenine dinucleotide phosphate ⇌ 2 H+ + Hydroxymethylglutaryl CoA + 2 Nicotinamide adenine dinucleotide phosphate - reduced in the cytosol. Hydroxymethylglutaryl CoA reductase (EC 1.1.1.34), encoded by Hmgcr.
- ATP + R Mevalonate → R 5 Phosphomevalonate + ADP + H+ in the cytosol. Mevalonate kinase  atp (EC 2.7.1.36), encoded by Mvk.
- R 5 Phosphomevalonate + ATP → R 5 Diphosphomevalonate + ADP in the cytosol. Phosphomevalonate kinase (EC 2.7.4.2), encoded by Pmvk.
- R 5 Diphosphomevalonate + ATP → ADP + CO2 + Isopentenyl diphosphate + Phosphate in the cytosol. Diphosphomevalonate decarboxylase (EC 4.1.1.33), encoded by Mvd.
- Isopentenyl diphosphate ⇌ Dimethylallyl diphosphate in the cytosol. Isopentenyl-diphosphate D-isomerase (EC 5.3.3.2), no gene assigned.

Genes: Mvd, Hmgcr, Mvk, Pmvk

Subsystem: SQUALENE AND CHOLESTEROL SYNTHESIS